Galactarate degradation in Escherichia coli O45:K1 (strain S88 / ExPEC)

Class: Carbohydrate acid metabolism

Sub-pathway: D-glycerate from galactarate
Step 2 of 3: 5-keto-4-deoxy-D-glucarate aldolase, gene garL (ECS88_3514), UniProt B7MB51, EC 4.1.2.20
  5-dehydro-4-deoxy-D-glucarate = 2-hydroxy-3-oxopropanoate + pyruvate [RHEA:27726]
  2-dehydro-3-deoxy-D-glucarate = 2-hydroxy-3-oxopropanoate + pyruvate [RHEA:10268]
  Cofactors: Mg(2+)
  Function: Catalyzes the reversible retro-aldol cleavage of both 5-keto-4-deoxy-D-glucarate and 2-keto-3-deoxy-D-glucarate to pyruvate and tartronic semialdehyde.
  Evidence for the pathway: by sequence model
